Reaction: adenosine 3',5'-bisphosphate + Keratan sulfate I biosynthesis, precursor 8 = 3'-phosphoadenylyl sulfate + Keratan sulfate I biosynthesis, precursor 7
Not balanced or not checked.
Compounds:
- adenosine 3',5'-bisphosphate (MNXM1103458; chebi:58343), C10H11N5O10P2, charge -4, SMILES NC1=NC=NC2=C1N=CN2[C@@H]1O[C@H](COP(=O)([O-])[O-])[C@@H](OP(=O)([O-])[O-])[C@H]1O
- Keratan sulfate I biosynthesis, precursor 8 (MNXM11979; biggM:ksi_pre8)
- 3'-phosphoadenylyl sulfate (MNXM1104555; chebi:58339), C10H11N5O13P2S, charge -4, SMILES NC1=NC=NC2=C1N=CN2[C@@H]1O[C@H](COP(=O)([O-])OS(=O)(=O)[O-])[C@@H](OP(=O)([O-])[O-])[C@H]1O
- Keratan sulfate I biosynthesis, precursor 7 (MNXM11978; biggM:ksi_pre7)

The same reaction in each source database:
- BiGG: H+ + Keratan sulfate I biosynthesis, precursor 8 + Adenosine 3',5'-bisphosphate = Keratan sulfate I biosynthesis, precursor 7 + 3'-Phosphoadenylyl sulfate

Names: Galactose/N-acetylglucosamine 6-O-sulfotransferase, Golgi apparatus

Source identifiers: BiGG S6T5g
MetaNetX MNXR104204
